# ERA1, farnesyltransferase subunit beta (Arabidopsis thaliana)

Lipid-related gene in the LIPID MAPS Proteome Database (LMP011097). Gene ID 834026. UniProt Q38920.

Synonyms: ARABIDOPSIS THALIANA FARNESYL TRANSFERASE BETA SUBUNIT; ATFTB; ENHANCED RESPONSE TO ABA 1; ERA1; FARNESYL TRANSFERASE BETA SUBUNIT; MSN9.180; MSN9_180; WIG; WIGGUM
Alternate names: farnesyltransferase subunit beta
EC Number: 2.5.1.58
Biophysicochemical Properties: Kinetic parameters: KM=5.4 uM for CVIM substrate {ECO:0000269 PubMed:20565889}; KM=5.5 uM for CVIQ substrate {ECO:0000269 PubMed:20565889}; KM=6.9 uM for CVII substrate {ECO:0000269 PubMed:20565889}; KM=7.0 uM for CVIL substrate {ECO:0000269 PubMed:20565889}; Note=Kcat is 49.1 h(-1), 28.8 h(-1), 12.8 h(-1) and 3.7 h(-1) for CVIQ, CVIM, CVII and CVIL substrates, respectively.;
Catalytic Activity: Farnesyl diphosphate + protein-cysteine = S- farnesyl protein + diphosphate.
Cofactor: Name=Zn(2+); Xref=ChEBI:CHEBI:29105; Evidence={ECO:0000269 PubMed:20565889}; Note=Binds 1 zinc ion per subunit. {ECO:0000269 PubMed:20565889};
Disruption Phenotype: Plants show an increase in floral organ number, particularly in the sepals and petals, correlating with an increase in the width of young floral meristems. {ECO:0000269 PubMed:10840062}.
Function: Catalyzes the transfer of a farnesyl moiety from farnesyl diphosphate to a cysteine at the fourth position from the C-terminus of several proteins having the C-terminal sequence Cys- aliphatic-aliphatic-X (CaaX). The beta subunit is responsible for peptide-binding. {ECO:0000269 PubMed:20565889}.
Similarity: Belongs to the protein prenyltransferase subunit beta family. {ECO:0000305}.
Similarity: Contains 5 PFTB repeats. {ECO:0000305}.
Subunit: Heterodimer of FTA and FTB (farnesyltransferase). Heterodimer of an alpha and a beta subunit. {ECO:0000269 PubMed:20565889}.
KEGG pathways: Terpenoid backbone biosynthesis
BioCyc pathways: geranylgeranyldiphosphate biosynthesis; superpathway of phylloquinol biosynthesis
GO function: farnesyltranstransferase activity (ISS); protein farnesyltransferase activity (ISS); zinc ion binding (ISS)
GO process: negative regulation of abscisic acid-activated signaling pathway (IMP); protein farnesylation (ISS); protein prenylation (IMP); regulation of cell proliferation (IEA); regulation of meristem structural organization (IMP); response to abscisic acid (IMP); response to water deprivation (IMP)
GO component: protein farnesyltransferase complex (ISS)
Domains: Prenyltransferase/squalene oxidase; Protein farnesyltransferase subunit beta; Terpenoid cyclases/protein prenyltransferase alpha-alpha toroid